IQSEC1
Organism: Homo sapiens

Complexes listed under this subunit:
IQSEC1 x2 [PDB; PDB:5nly, PDB:6fne]